Fructose biosynthetic process-conversion of glucose into fructose (Dmel)
Organism: Drosophila melanogaster
Type: Gene Ontology causal activity model
Copy from Copy of Fructose biosynthetic process (Mouse) and modified to add participants

Activities:
1. aldose reductase (NADPH) activity, enabled by Ar1 [direct assay: PMID 31350199]
   D-glucopyranose => D-glucitol [FB:FBrf0243199, PMID 31350199]
   occurs in: cytosol [PMID 25294944]
   part of: fructose biosynthetic process [PMID 35687590]
2. aldose reductase (NADPH) activity, enabled by Ar2 [sequence similarity: GO_REF:0000024]
   D-glucopyranose => D-glucitol [FB:FBrf0255270, GO_REF:0000024]
   occurs in: cytosol [GO_REF:0000024]
   part of: fructose biosynthetic process [PMID 35687590]
3. D-sorbitol dehydrogenase (acceptor) activity, enabled by Sord2 [mutant phenotype: PMID 32367058]
   D-glucitol => keto-D-fructose [FB:FBrf0245621, PMID 32367058]
   occurs in: cytosol [GO_REF:0000024]
   part of: fructose biosynthetic process [PMID 35687590]
4. L-iditol 2-dehydrogenase (NAD+) activity / D-sorbitol dehydrogenase (acceptor) activity, enabled by Sord1 [direct assay: PMID 9852094]
   D-glucitol => keto-D-fructose
   occurs in: cytosol [GO_REF:0000024]
   part of: fructose biosynthetic process [PMID 35687590]

Gene products: Ar1, Ar2, Sord1, Sord2